iHN637: Pyruvate Metabolism
Organism: Clostridium ljungdahlii DSM 13528
4 reactions and 10 genes.

1. Malic enzyme (NAD), EC 1.1.1.38, 1.1.1.39
   L-Malate + NAD+ → CO2 + NADH + Pyruvate  (cytosol)
   Genes: CLJU_RS15045 or CLJU_RS12495

2. Pyruvate formate lyase, EC 2.3.1.54
   CoA + Pyruvate → Acetyl-CoA + Formate  (cytosol)
   Genes: (CLJU_RS19615 and CLJU_RS19620) or (CLJU_RS12795 and CLJU_RS12800) or (CLJU_RS05805 and CLJU_RS05810)

3. Malic enzyme (NADP), EC 1.1.1.40
   L-Malate + NADP+ → CO2 + NADPH + Pyruvate  (cytosol)
   Genes: CLJU_RS02030 or CLJU_RS18940

4. 2-Oxobutanoate formate lyase, EC 2.3.1.54
   2-Oxobutanoate + CoA → Formate + Propanoyl-CoA  (cytosol)
   Genes: (CLJU_RS05805 and CLJU_RS05810) or (CLJU_RS12795 and CLJU_RS12800) or (CLJU_RS19615 and CLJU_RS19620)